# MifS (mifS, PA5512)

Organism: Pseudomonas aeruginosa PAO1
Location: Cytoplasmic Membrane
General function: phosphorylation, signal transduction
Specific function: transferase activity, transferring phosphorus-containing groups, phosphorelay sensor kinase activity, signal transducer activity